LRP2 (low density lipoprotein receptor-related protein 2)
Signalling relations curated in SPIKE. Organism: Homo sapiens.

- Interacts with: LDLRAP1 (IP) [PMID 16713569]; DLG3 (IP) [PMID 16713569]; CUBN (IP) [PMID 16713569]; SERPINE1 (IP) [PMID 16713569]; APBA2 (IP) [PMID 16713569]; DLG1 (IP) [PMID 16713569]; APOH (IP) [PMID 16713569]; DAB2 (IP) [PMID 16713569]; PLAU (IP) [PMID 16713569]; GPRASP1 (IP) [PMID 16713569]; APOB (IP) [PMID 16713569]; DLG4 (IP) [PMID 16713569]; GIPC1 (IP) [PMID 16713569]; SCGB1A1 (IP) [PMID 16713569]; PIP5K1C (IP) [PMID 16713569]; MAPK8IP2 (IP) [PMID 16713569]; RBP1 (IP) [PMID 16713569]; LRPAP1 (IP) [PMID 16713569]; ABL1 [PMID 17474147]; LPL (IP) [PMID 16713569]; MDK (IP) [PMID 16713569]; DLG2 (IP) [PMID 16713569]; INS (IP) [PMID 16713569]; ALB (IP) [PMID 16713569]; SLC9A3 (IP) [PMID 16713569]
- Interacts with: APOE (IP) [PMID 16713569]; DAB1 (IP) [PMID 16713569]; CLU (IP) [PMID 16713569]; MAPK8IP1 (IP) [PMID 16713569]; MAGI1 (IP) [PMID 16713569]; ITGB1BP1 (IP) [PMID 16713569]; GC (IP) [PMID 16713569]; TTR (IP) [PMID 16713569]; LPA (IP) [PMID 16713569]; LRP2BP (IP) [PMID 16713569]; ATN1 (IP) [PMID 16713569]; TG (IP) [PMID 16713569]; TLN1 (IP) [PMID 16713569]